Organism: Escherichia coli (strain ATCC 8739 / DSM 1576 / NBRC 3972 / NCIMB 8545 / WDCM 00012 / Crooks)

Sub-pathway: CDP-diacylglycerol from sn-glycerol 3-phosphate
Step 1 of 3: Glycerol-3-phosphate acyltransferase, gene plsB (EcolC_3987), UniProt B1IUL1, EC 2.3.1.15
  sn-glycerol 3-phosphate + an acyl-CoA = a 1-acyl-sn-glycero-3-phosphate + CoA [RHEA:15325]
  Location: Cell inner membrane; Peripheral membrane protein; Cytoplasmic side
  Evidence for the pathway: by sequence model

Pathway: CDP-diacylglycerol biosynthesis (phospholipid metabolism) in Escherichia coli (strain ATCC 8739 / DSM 1576 / NBRC 3972 / NCIMB 8545 / WDCM 00012 / Crooks).
